Reaction: NADH + 2 H(+) + 4-methoxybenzoate = 4-methoxybenzaldehyde + NAD(+) + H2O
Mass and charge balanced.
Compounds:
- NADH (MNXM10; chebi:57945), C21H27N7O14P2, charge -2, SMILES NC(=O)C1=CN([C@@H]2O[C@H](COP(=O)([O-])OP(=O)([O-])OC[C@H]3O[C@@H](N4C=NC5=C4N=CN=C5N)[C@H](O)[C@@H]3O)[C@@H](O)[C@H]2O)C=CC1
- H(+) (MNXM1; mnx:PROTON), H, charge 1, SMILES [H+]
- 4-methoxybenzoate (MNXM3183; chebi:16639), C8H7O3, charge -1, SMILES COC1=CC=C(C(=O)[O-])C=C1
- 4-methoxybenzaldehyde (MNXM20164; chebi:28235), C8H8O2, charge 0, SMILES COC1=CC=C(C=O)C=C1
- NAD(+) (MNXM8; chebi:57540), C21H26N7O14P2, charge -1, SMILES NC(=O)C1=CC=C[N+]([C@@H]2O[C@H](COP(=O)([O-])OP(=O)([O-])OC[C@H]3O[C@@H](N4C=NC5=C4N=CN=C5N)[C@H](O)[C@@H]3O)[C@@H](O)[C@H]2O)=C1
- H2O (WATER; mnx:WATER), H2O, charge 0, SMILES [H]O[H]

The same reaction in each source database:
- SABIO-RK: NAD+ + H2O + 4-Methoxybenzaldehyde = NADH + H+ + 4-Methoxybenzoate

Names: aldehyde dehydrogenase (NAD(+)); aldehyde dehydrogenase [NAD(P)(+)]
EC numbers: 1.2.1.3 (aldehyde dehydrogenase (NAD(+))); 1.2.1.5 (aldehyde dehydrogenase [NAD(P)(+)])
Source identifiers: SABIO-RK 6960
MetaNetX MNXR133080
